Reaction: NADH (MNXM10) + 3-oxo-(9Z-octadecenoyl)-CoA (MNXM1101997) + H(+) (MNXM1) = (3S)-hydroxy-(9Z-octadecenoyl)-CoA (MNXM1101975) + NAD(+) (MNXM8)
Mass and charge balanced.

The same reaction in each source database:
- BiGG: H+ + Nicotinamide adenine dinucleotide - reduced + 3-Oxooleoyl Coenzyme A = Nicotinamide adenine dinucleotide + (S)-3-Hydroxyoleyleoyl Coenzyme A
- MetaCyc: NAD+ + (S)-3-hydroxy-(9Z)-octadecenoyl-CoA => NADH + H+ + 3-oxo-(9Z)-octadecenoyl-CoA
- Rhea: (3S)-hydroxy-(9Z-octadecenoyl)-CoA + NAD(+) = 3-oxo-(9Z-octadecenoyl)-CoA + NADH + H(+)
- ModelSEED: NAD + (S)-3-hydroxy-(9Z)-octadecenoyl-CoA = NADH + H+ + 3-oxo-(9Z)-octadecenoyl-CoA
- VMH: Nicotinamide adenine dinucleotide + (S)-3-Hydroxyoleyleoyl Coenzyme A => h + Nicotinamide adenine dinucleotide - reduced + 3-Oxooleoyl Coenzyme A

Names: 3-Hydroxyacyl Coenzyme A Dehydrogenase; Long-Chain-Acyl Coenzyme A Dehydrogenase; 3-hydroxyacyl-CoA dehydrogenase
EC numbers: 1.1.1.35 (3-hydroxyacyl-CoA dehydrogenase)
Source identifiers: BiGG HMR_3344, BiGG r1477, MetaCyc RXN-17777, Rhea 47428, ModelSEED rxn42329, VMH HMR_3344, VMH r1477
MetaNetX MNXR189309
